# Cytidine monophosphate-N-acetylneuraminic acid hydroxylase (gene CMAH, UniProt Q61419, HMDBP14331); also called CMP-N-acetylneuraminic acid hydroxylase, CMP-N-acetylneuraminate monooxygenase, CMP-Neu5Ac hydroxylase, CMP-NeuAc hydroxylase

Organism: Mus musculus
EC: 1.14.18.2
Specific function: Sialic acids are components of carbohydrate chains of glycoconjugates and are involved in cell-cell recognition and cell-pathogen interactions. Catalyzes the conversion of CMP-N-acetylneuraminic acid (CMP-Neu5Ac) into its hydroxylated derivative CMP-N-glycolylneuraminic acid (CMP-Neu5Gc), a sialic acid abundantly expressed at the surface of many cells.
Domains: Rieske (PF00355)

## Pathways
Amino sugar and nucleotide sugar metabolism (map00520); N-acetylneuraminate metabolism

## Gene Ontology
Biological process: CMP-N-acetylneuraminate metabolic process; N-acetylneuraminate metabolic process
Cellular component: cytoplasm; endoplasmic reticulum
Molecular function: 2 iron, 2 sulfur cluster binding; metal ion binding; CMP-N-acetylneuraminate monooxygenase activity

## References
PMID 15489334, PMID 21183079, PMID 19468303, PMID 22692205, PMID 7608218, PMID 8132639, PMID 8781965